Automatic matches of the figure's words to Homo sapiens gene names (unchecked): EGFR, SRC, GSK3B, APC, MTOR, CTNNB1, TCF4

Caption: Molecular pathways regulated by PGE2 that are inhibited by aspirin. PGE2 promotes cancer cell growth by binding to its EP receptors and modulating signaling pathways downstream of its receptors. In addition to binding Axin (), the EP4 receptor activates PI3K which phosphorylates GSK-3β to promote β-catenin-mediated transcription (). PGE2signaling is also implicated in c-Src and β-arrestin-mediated transactivation of EGFR and upregulation of the RAS-RAF-MAPK pathway ().
Paper: Aspirin and colorectal cancer: Back to the Future. David Tougeron, et al. Clin Cancer Res. ;20(5):1087-1094. PMC3947439, F1
Pathway figure: Molecular pathways regulated by PGE2 that are inhibited by aspirin
